2,2',3',4,4',5-hexachlorobiphenyl
Rattus norvegicus, Comparative Toxicogenomics Database, MeSH C029790

2,2',3',4,4',5-hexachlorobiphenyl results in decreased expression of mRNA:
- Acadsb, Acbd5, Ache, Acin1, Adrm1, Akt2, Aldoc, Ank3, Anxa7, Apc2, Apool, Aqp3, Arhgef4, Arhgef5, Arih2, Ark2c, Ascc1, Asgr1, Ate1, Atp2b3, Atp5pd, Atp6v1g2, Bbs7, Blzf1, Bmp1, C1qtnf4, C5ar2, Caprin1, Cbfa2t3, Cblc, Ccdc106, Ccl19, Ccl21, Cdc6, Cenpf, Cenpt, Chac2, Chct1, Chmp4c, Chn1, Cib2, Cibar1, Cirop, Clstn1, Cmpk2, Cngb3, Col23a1, Col4a1, Col4a3, Commd1, Cpe, Cplx1, Cpt1c, Crem, Crisp2, Cyp3a18, Diras3, Dlgap5, Dmd, Dnajb4, Dnajc8, Dnm2, Doc2b, Dok5, Dpf3, Dpysl3, Dscam, Eef2k, Eif5, Eme1, Eml2, Epb41l1, Erp27, Etv2, Fads3, Fam107a, Fam111a, Fam228a, Sack1f, Fbln1, Fcgbpl1, Fn3krp, Fscn2, Gcg, Gclm, Gdf11, Gjc2, Gnas, Gnb4, Golga6l9, Gpc2, Gpc5, Gstm2, Gzmn, Hbe1, Hdac8, Hexd, Hif1an, Hspa4, Hspb7, Htr2a, Ifna4, Iftap, Ikbkg, Inha, Irf6, Itm2c, Ka11, Kash5, Kcnh3, Kctd1, Khdc4, Kiaa1958, Kif27, Kifap3, Klc3, Klf5, Klhl42, Klk1c10, Krt13, Lama5, Lgals3bp, Lgals8, Lhx2, Lratd2, Lrp5, Lss, Lyzl1, Lyzl4, Mad2l1bp, Magi2, Map3k10, Mapk13, Mau2, Mcoln1, Melk, Mgll, Micu2, Milr1, Mindy4, Mmp2, Mpp2, Mrgpre, Ms4a10, Mx2, Mycn, Myl4, Myo1b, Nat8f5, Ndufc2 (PMID 23829299)
- Nectin1, Nectin4, Nfib, Nkap, Noct, Notch2, Nudt5, Nxph3, Odf2l, Or10s1, Or4x6, Or9s18, Otog, Pam16, Papolb, Pcsk4, Pcyt1a, Pgm5, Phf7, Pkig, Pklr, Pla2g5, Plaa, Plekhg3, Plekhm2, Pnma2, Pou3f2, Pou4f1, Ppp1cb, Ppp1r3c, Prelp, Prm1, Oprpn, Prorp, Prpf40b, Prpmp5, Prrt2, Ptk7, Ptpa, Ptpn5, Ptprh, Ptprj, Purg, Qrfp, Rab36, Rab43, Rabep1, Ranbp10, Rbm43, Rccd1, Rec8, Rell2, Rflna, Rgma, Rgs5, Rhoa, Rhpn2, Rmdn3, Rnf187, Rpp38, RT1-CE3, RT1-T18, Rtn4ip1, Sag, Sall2, Scaf4, Sde2, Sertad3, Sfrp4, Sgk2, Sh3rf2, Sh3tc2, Slc16a11, Slc16a6, Slc17a7, Slc23a4, Slc25a20, Slc26a11, Slc30a2, Slc39a14, Slc5a11, Slc5a2, Slc6a8, Slco1a5, Slco2b1, Snca, Snx32, Snx33, Sorcs1, Sox12, Sox6, Sp110, Spint1, Sptbn2, Sqstm1, Ss18l1, Ssmem1, Stard8, Suds3, Sugp1, Surf6, Swi5, Sytl2, Tamalin, Tap2, Tbc1d10a, Tbr1, Tead3, Tekt2, Tfap4, Tfr2, Tjp3, Tmem273, Tnpo1, Tnpo2, Tollip, Tpm1, Trim54, Trmt10a, Trpt1, Txnrd2, Ubap1l, Ube2l6, Upf2, Uqcc1-ps1, Ush1g, Usp33, Vamp2, Vmo1, Vps4a, Vwa5b2, Vwa7, Vwce, Wdr35, Wipi2, Ypel5, Zc3hav1, Zmynd19, Zfp521, Zfp618 (PMID 23829299)

2,2',3',4,4',5-hexachlorobiphenyl results in increased expression of mRNA:
- Ak5, Akap9, Aktip, Aldh6a1, Alkbh8, Ambn, Ankrd34b, Apobr, Arhgap20, Arhgef10, Atp2b1, Bms1, Borcs8, Calu, Ccdc92, Ccl3, Ccl5, Cd38, Chrna7, Cimap1d, Ctns, Ctxn1, Cyth4, Dag1, Dek, Dhx35, Dhx9, Dlgap3, Dnajb8, Efs, Egf, Eif5b, Exosc2, F11, F5, Fam234a, Fbl, Fcrla, Fgfr3, Fn1, Foxp1, Fut8, Gabpa, Gpbp1, Gtf3c6, Hbegf, Hnrnpa1, Hnrnpa3, Hnrnpm, Hnrnpu, Hs6st1, Inhba, Krt77, Lgals1, Lgals2, Man2a1, Mapk11, Mfhas1, Mmp28, Mmrn1, Mob1a, Mrpl34, Nbea, Nr4a3, Nrsn1, Nsf, Numb, Nxpe3, Olr1481, Or2f1b, Or4c112b, Or4p18b, Or5al7, Or5bb12, Or5w8b, Or6c207, Or6c88, Or6d13, Or6f1, Or7a38d, Or8g52b, Or8k22, Or9m1b, Otud7b, Parm1, Pdcl3, Pianp, Popdc2, Prl, Prp15, Prss30, Ptgr1, Rfc1, RGD1564712, Rnf151, RT1-Db1, Runx1t1, Runx2, Sbspon, Scn1a, Scn2a, Sec14l5, Senp17, Sh2d2a, Slc25a27, Slc27a3, Slc6a17, Slc7a6, Snrpf, Spry4, Stau2, Stk39, Sult1c2, Supt6h, Tdrkh, Tmem45b, Tsc22d2, Ubash3b, Ucma, Vmp1, Vom2r4, Vom2r45, Vom2r56, Wfdc5, Wrap53, Xpr1, Zeb2, Zfp955a, ZNF277, Znf846 (PMID 23829299)
- Cyp2b1, Cyp3a23-3a1, Nr1i2, Nr1i3 (PMID 23770461)

2,2',3',4,4',5-hexachlorobiphenyl results in decreased expression of protein:
- Acly, Amph, Anxa3, Ar, Arpc2, Atp1b1, Atp5pd, Bin1, C3, Cct5, Cnp, Dnm1, Dnm3, Dpysl3, Dpysl5, Eef1a1, Eef2, Ezr, Gapdh, Gdi1, Gdi2, Gsn, Gsta3, Hsp90aa1, Hsp90ab1, Hsp90b1, Impa1, Kif5b, Mag, Matr3, Mbp, Mog, Mug1, Napa, Ncam1, Ndufa10l1, Nefh, Nefl, Nefm, Nme2, Pafah1b2, Pc, Phb2, Pkm, Plp1, Pygb, Pygm, S100b, Sh3gl2, Sod1, Sv2a, Tkt, Tuba1b, Tuba4a, Uqcrc1, Vdac1, Ywhab, Ywhag, Ywhah, Ywhaq, Ywhaz (PMID 21673325)

2,2',3',4,4',5-hexachlorobiphenyl results in increased expression of protein:
- Ahcy, Anp32a, Atp1a1, Atp1a2, Atp1a3, Atp2a2, Atp2b1, Atp2b2, Atp2b3, Atp5f1a, Calb1, Calb2, Ca8, Cfl1, Ckmt1, Cltc, Eno1, Eno2, Fkbp4, Glul, Hnrnpa2b1, Homer3, Itpr1, Map1b, Marcks, Pdha1, Ppp2r1b, Prkcg, Rtn1, Sdha, Slc12a5, Slc1a3, Snap25, Sptan1, Sptbn2, Stx1b (PMID 21673325)
- Cyp2b1, Cyp3a23-3a1 (PMID 23770461)
- Grin1, Grin2c (PMID 20297801)

2,2',3',4,4',5-hexachlorobiphenyl results in increased activity of protein:
- Cyp1a1, Cyp2b1, Cyp2b2 (PMID 15093247)

2,2',3',4,4',5-hexachlorobiphenyl affects the expression of mRNA:
- Pak6 (PMID 23829299)

Interactions in context:
- [2,5,2',5'-tetrachlorobiphenyl co-treated with 2,2',3,5',6-pentachlorobiphenyl co-treated with 2,4,5,2',5'-pentachlorobiphenyl co-treated with 2,3,3',4',6-pentachlorobiphenyl co-treated with 2,3',4,4',5-pentachlorobiphenyl co-treated with 2,2',3',4,4',5-hexachlorobiphenyl co-treated with 2,4,5,2',4',5'-hexachlorobiphenyl] results in increased expression of ABCC3 mRNA (PMID 29142165)
- 2,2',3',4,4',5-hexachlorobiphenyl analog inhibits the reaction [Dihydrotestosterone binds to AR protein] (PMID 11906248)
- [2,2',3',4,4',5-hexachlorobiphenyl co-treated with 2,4,5,2',4',5'-hexachlorobiphenyl co-treated with PCB 180] results in decreased expression of AR mRNA (PMID 21190954)
- NR1I2 gene mutant form inhibits the reaction [2,2',3',4,4',5-hexachlorobiphenyl results in increased expression of CYP2B1 protein] (PMID 23770461)
- NR1I2 gene mutant form promotes the reaction [2,2',3',4,4',5-hexachlorobiphenyl results in increased expression of CYP2B1 mRNA] (PMID 23770461)
- NR1I3 gene mutant form inhibits the reaction [2,2',3',4,4',5-hexachlorobiphenyl results in increased expression of CYP2B1 mRNA] (PMID 23770461)
- NR1I3 gene mutant form inhibits the reaction [2,2',3',4,4',5-hexachlorobiphenyl results in increased expression of CYP2B1 protein] (PMID 23770461)
- Okadaic Acid inhibits the reaction [2,2',3',4,4',5-hexachlorobiphenyl results in increased expression of CYP2B1 mRNA] (PMID 23770461)
- Okadaic Acid inhibits the reaction [2,2',3',4,4',5-hexachlorobiphenyl results in increased expression of CYP2B1 protein] (PMID 23770461)
- NR1I3 gene mutant form inhibits the reaction [2,2',3',4,4',5-hexachlorobiphenyl results in increased expression of CYP3A23-3A1 mRNA] (PMID 23770461)
- Okadaic Acid inhibits the reaction [2,2',3',4,4',5-hexachlorobiphenyl results in increased expression of CYP3A23-3A1 mRNA] (PMID 23770461)
- Okadaic Acid inhibits the reaction [2,2',3',4,4',5-hexachlorobiphenyl results in increased expression of CYP3A23-3A1 protein] (PMID 23770461)
- [2,2',3',4,4',5-hexachlorobiphenyl co-treated with 2,4,5,2',4',5'-hexachlorobiphenyl co-treated with PCB 180] results in decreased expression of FOS protein (PMID 21190954)
- [2,2',3',4,4',5-hexachlorobiphenyl co-treated with 2,4,5,2',4',5'-hexachlorobiphenyl co-treated with PCB 180] results in increased expression of GABBR2 mRNA (PMID 21277884)
- [2,2',3',4,4',5-hexachlorobiphenyl co-treated with 2,4,5,2',4',5'-hexachlorobiphenyl co-treated with PCB 180 co-treated with 3,4,5,3',4'-pentachlorobiphenyl] results in decreased expression of GH1 mRNA (PMID 19327374)
- [2,2',3',4,4',5-hexachlorobiphenyl co-treated with 2,4,5,2',4',5'-hexachlorobiphenyl co-treated with PCB 180] results in decreased expression of GRIN2B mRNA (PMID 21190954)
- [2,2',3',4,4',5-hexachlorobiphenyl co-treated with 2,4,5,2',4',5'-hexachlorobiphenyl co-treated with PCB 180] results in increased expression of GRIN2B mRNA (PMID 21277884)
- [2,2',3',4,4',5-hexachlorobiphenyl co-treated with 2,4,5,2',4',5'-hexachlorobiphenyl co-treated with PCB 180 co-treated with 3,4,5,3',4'-pentachlorobiphenyl] results in increased expression of IGF1 protein (PMID 19327374)
- [2,2',3',4,4',5-hexachlorobiphenyl co-treated with 2,4,5,2',4',5'-hexachlorobiphenyl co-treated with PCB 180] results in decreased expression of IGF1 mRNA (PMID 21190954)
- [2,2',3',4,4',5-hexachlorobiphenyl co-treated with 2,4,5,2',4',5'-hexachlorobiphenyl co-treated with PCB 180] results in decreased expression of KISS1 protein (PMID 21190954)
- [2,2',3',4,4',5-hexachlorobiphenyl co-treated with 2,4,5,2',4',5'-hexachlorobiphenyl co-treated with PCB 180] results in decreased expression of KISS1R mRNA (PMID 21277884)
- [2,5,2',5'-tetrachlorobiphenyl co-treated with 2,2',3,5',6-pentachlorobiphenyl co-treated with 2,4,5,2',5'-pentachlorobiphenyl co-treated with 2,3,3',4',6-pentachlorobiphenyl co-treated with 2,3',4,4',5-pentachlorobiphenyl co-treated with 2,2',3',4,4',5-hexachlorobiphenyl co-treated with 2,4,5,2',4',5'-hexachlorobiphenyl] results in increased expression of SLC7A5 mRNA (PMID 29142165)
- [2,5,2',5'-tetrachlorobiphenyl co-treated with 2,2',3,5',6-pentachlorobiphenyl co-treated with 2,4,5,2',5'-pentachlorobiphenyl co-treated with 2,3,3',4',6-pentachlorobiphenyl co-treated with 2,3',4,4',5-pentachlorobiphenyl co-treated with 2,2',3',4,4',5-hexachlorobiphenyl co-treated with 2,4,5,2',4',5'-hexachlorobiphenyl] results in increased expression of SLCO1A2 mRNA (PMID 29142165)
- [3,4,5,3',4'-pentachlorobiphenyl co-treated with 2,2',3',4,4',5-hexachlorobiphenyl co-treated with 2,4,5,2',4',5'-hexachlorobiphenyl co-treated with PCB 180] affects the expression of SRD5A1 protein (PMID 19464308)
- [3,4,5,3',4'-pentachlorobiphenyl co-treated with 2,2',3',4,4',5-hexachlorobiphenyl co-treated with 2,4,5,2',4',5'-hexachlorobiphenyl co-treated with PCB 180] affects the expression of SRD5A2 protein (PMID 19464308)
- [2,2',3',4,4',5-hexachlorobiphenyl co-treated with 2,4,5,2',4',5'-hexachlorobiphenyl co-treated with PCB 180 co-treated with 3,4,5,3',4'-pentachlorobiphenyl] results in increased expression of SST mRNA (PMID 19327374)
- [2,2',3',4,4',5-hexachlorobiphenyl co-treated with 2,4,5,2',4',5'-hexachlorobiphenyl co-treated with PCB 180] results in increased expression of TGFA mRNA (PMID 21277884)
- [2,2',3',4,4',5-hexachlorobiphenyl co-treated with 2,4,5,2',4',5'-hexachlorobiphenyl co-treated with PCB 180] results in decreased expression of TGFB1 mRNA (PMID 21190954)
